Pathway: Opioid analgesics
KEGG reference pathway map07039
Class: Pathway map

Compounds:
Thebaine (C06173)
Phenazocine (C11790)
Bremazocine (C11791)

References:
Sano T et al. [Medicinal Chemistry, an Introduction (7th ed)] (In Japanese) Nankodo (2002)
David AW et al. Foye's Principles of Medicinal Chemistry (5th ed) Lippincott Williams & Wilkins (2002)
Japan Pharmaceutical Association (ed). [Face of Medecine: Structure Activity Relationship] (In Japanese) Yakuji Nippo (1999)
Brownstein MJ. A brief history of opiates, opioid peptides, and opioid receptors. Proc Natl Acad Sci U S A 90:5391-3 (1993) PMID:8390660
